Organism: Salmonella borreze

Member: UDP-N-acetylglucosamine 2-epimerase, gene rfbC, UniProt P52642, EC 5.1.3.14
  UDP-N-acetyl-alpha-D-glucosamine = UDP-N-acetyl-alpha-D-mannosamine [RHEA:17213]

Pathway: LPS O-antigen biosynthesis (bacterial outer membrane biogenesis) in Salmonella borreze.
